beta-Naphthoflavone
Lates calcarifer, Comparative Toxicogenomics Database, MeSH D019324

Beta-Naphthoflavone results in increased activity of protein:
- CYP1A (PMID 15559290)
